Pathway: coenzyme A biosynthesis
Organism: Caldanaerobacter subterraneus subsp. tengcongensis (strain DSM 15242 / JCM 11007 / NBRC 100824 / MB4) (Thermoanaerobacter tengcongensis)

Class: Cofactor biosynthesis

Sub-pathway: CoA from (R)-pantothenate
Step 1 of 5: Type III pantothenate kinase, gene coaX (TTE2381), UniProt Q8R7M2, EC 2.7.1.33
  (R)-pantothenate + ATP = (R)-4'-phosphopantothenate + ADP + H(+) [RHEA:16373]
  Cofactors: NH4(+), K(+)
  Location: Cytoplasm
  Function: Catalyzes the phosphorylation of pantothenate (Pan), the first step in CoA biosynthesis.
  Evidence for the pathway: by sequence model
Step 4 of 5: Phosphopantetheine adenylyltransferase, gene coaD (TTE1486), UniProt Q8R9U9, EC 2.7.7.3
  (R)-4'-phosphopantetheine + ATP + H(+) = 3'-dephospho-CoA + diphosphate [RHEA:19801]
  Cofactors: Mg(2+)
  Location: Cytoplasm
  Evidence for the pathway: by sequence model
Step 5 of 5: Dephospho-CoA kinase, gene coaE (TTE0875), UniProt Q8RBE5, EC 2.7.1.24
  3'-dephospho-CoA + ATP = ADP + CoA + H(+) [RHEA:18245]
  Location: Cytoplasm
  Evidence for the pathway: by sequence model
